CD81
Organism: Homo sapiens
Identifier: P60033
Protein name: CD81 antigen

Regulation collected from pathway and interaction resources:
- CD19 (B-lymphocyte antigen CD19) acts on CD81 [Cellinker, HPRD, NetPath, SPIKE, Wang; PMID 32338599, 1383329, 7690834, 9597125]
- GPC3 (Glypican-3) acts on CD81 [CellTalkDB, Cellinker, EMBRACE, Fantom5, Ramilowski2015, connectomeDB2020, iTALK, talklr; PMID 28098909, 19574424, 23665349]
- IFITM1 (Interferon-induced transmembrane protein 1) acts on CD81 [Cellinker, HPRD, NetPath, Wang; PMID 30075290, 2398277, 9597125]
- CR2 (Complement receptor type 2) acts on CD81 [Cellinker, NetPath, Wang; PMID 7688513, 9597125]
- ITGA4 (Integrin alpha-4) acts on CD81 [Cellinker, HPRD; PMID 25222562, 10229664]
- ITGB1 (Integrin beta-1) acts on CD81 [BioGRID, Cellinker; PMID 10229664, 8757325]
- C3 (Complement C3) acts on CD81 [Baccin2019, CellTalkDB, EMBRACE, Fantom5, STRING, iTALK; PMID 15886112]
- CD99 (CD99 antigen) acts on CD81 [CellTalkDB; PMID 21838920]
- GGT1 (Glutathione hydrolase 1 proenzyme) acts on CD81 [Cellinker; PMID 21428930]
- GGT2P (Inactive glutathione hydrolase 2) acts on CD81 [Cellinker; PMID 21428930]
- HLA-C (HLA class I histocompatibility antigen, C alpha chain) acts on CD81 [Cellinker; PMID 9126932]
- HLA-DRA (HLA class II histocompatibility antigen, DR alpha chain) acts on CD81 [Cellinker; PMID 8119731]
- HLA-DRB1 (HLA class II histocompatibility antigen, DRB1 beta chain) acts on CD81 [Cellinker; PMID 8119731]
- ITGA6 (Integrin alpha-6) acts on CD81 [Cellinker; PMID 27993971]
- KIT (Mast/stem cell growth factor receptor Kit) acts on CD81 [HPRD, PhosphoPoint; PMID 12036870]
- PCSK9 (Proprotein convertase subtilisin/kexin type 9) acts on CD81 [Cellinker; PMID 29209441]
- Binding partners, no direction known: ADAM10 [HINT, IntAct; PMID 19587294, 23091066]; CD81 [BioGRID, HINT, HPRD, NetPath; PMID 12437138, 11226150, 26116703, 26637054, 27916518, 29778602, 30024968, 9597125]; CD9 [BioGRID, HINT, HPRD, SPIKE; PMID 20124223, 23091066, 23289620, 35271311, 8630057, 16189514]; DLG5 [HPRD, SPIKE; PMID 16169070]; GLP1R [HINT, Lit-BM-17; PMID 23864651, 28597972]; IGSF8 [BioGRID, HPRD; PMID 11673522]; INO80B [HPRD, SPIKE; PMID 16169070]; PTGFRN [HINT, HPRD; PMID 11087758, 11278880, 19587294, 23091066, 30024968, 35271311]; ZBTB16 [HPRD, SPIKE; PMID 16169070]

Intercellular roles and location: adhesion, cell adhesion, cell surface, cell surface ligand, extracellular, intracellular, plasma membrane, plasma membrane transmembrane, receptor, transmembrane
NetPath pathways: B cell receptor (BCR); Kit Receptor